LicR regulon
Bacillus amyloliquefaciens FZB42, RegPrecise 3

Biological process: Beta-glucosides utilization
Effector: HPr, phosphocarrier protein; LicB, lichenan-specific enzyme IIB PTS component
Regulator family: BglG
Regulator locus tag: RBAM_035800
Regulog: LicR - Bacillales
Regulator type: Transcription factor
Regulation mode: activator
Size: 4 genes in 1 operons
Method: comparative genomics reconstruction; positions are relative to the first gene's start codon

Regulated operons:
- licB-licC-licA-licH. Site: TTTTCCGTTAACAGCGGAAAA at -109 (score 6.2). Genes: licB (RBAM_035790): PTS system, beta-glucosides-specific IIB component (EC 2.7.1.69); PTS system, cellobiose-specific IIB component (EC 2.7.1.69); licC (RBAM_035780): PTS system, beta-glucosides-specific IIC component (EC 2.7.1.69); licA (RBAM_035770): PTS system, beta-glucosides-specific IIA component (EC 2.7.1.69); licH (RBAM_035760): 6-phospho-beta-glucosidase (EC 3.2.1.86).
